Effects of Hfe deficiency and the associated low hepcidin and intracellular iron levels on macrophage TLR4 signaling
Cross-talk between iron homeostasis and intestinal inflammation. Bobby J Cherayil. Gut Microbes. 2010 Jan-Feb;1(1):65-69. PMC3035137, F2

Effects of Hfe deficiency and the associated low hepcidin and intracellular iron levels on macrophage TLR4 signaling. Based on our analysis of TLR2-, TLR3- and TLR4-activated responses, the impaired LPS-induced production of TNFα, IL-6 and IFNβ in the Hfe-deficient macrophages is likely to be caused by an abnormality in an early step of TLR4 signal transduction specific to the TRAM/TRIF pathway (indicated by the red bracket). Green arrows indicate activating responses, red lines designate inhibitory effects, and black lines represent protein-protein interactions.

Text mining of the figure suggests these Homo sapiens genes: HFE, TLR4, TLR2, TLR3, MAL, MYD88
